Regulon: ArgR regulon
Organism: Jonesia denitrificans DSM 20603
Source: RegPrecise 3
Regulator type: Transcription factor
Regulation mode: repressor (activator)
Size: 8 genes in 1 operons
Method: comparative genomics reconstruction; positions are relative to the first gene's start codon
Biological process: Arginine biosynthesis
Effector: Arginine
Regulator family: ArgR
Regulator locus tag: Jden_1116
Regulog: ArgR - Micrococcineae

Regulated operons:
- argC-argJ-argB-argD-argF-argR-argG-argH. Site: CTGTATTGTTATGCAC at -10 (score 4.7). Genes: argC (Jden_1111): N-acetyl-gamma-glutamyl-phosphate reductase (EC 1.2.1.38); argJ (Jden_1112): Glutamate N-acetyltransferase (EC 2.3.1.35) / N-acetylglutamate synthase (EC 2.3.1.1); argB (Jden_1113): Acetylglutamate kinase (EC 2.7.2.8); argD (Jden_1114): Acetylornithine aminotransferase (EC 2.6.1.11) / N-succinyl-L,L-diaminopimelate aminotransferase (EC 2.6.1.17); argF (Jden_1115): Ornithine carbamoyltransferase (EC 2.1.3.3); argR (Jden_1116): Arginine metabolism transcriptional regulator ArgR, ArgR family; argG (Jden_1117): Argininosuccinate synthase (EC 6.3.4.5); argH (Jden_1118): Argininosuccinate lyase (EC 4.3.2.1).
